Peptidyl-diphthamide biosynthesis in Saccharolobus solfataricus (strain ATCC 35092 / DSM 1617 / JCM 11322 / P2) (Sulfolobus solfataricus)

Class: Protein modification

Member: Diphthine synthase, gene dphB (SSO0953), UniProt Q97TX8, EC 2.1.1.98
  2-[(3S)-amino-3-carboxypropyl]-L-histidyl-[translation elongation factor 2] + 3 S-adenosyl-L-methionine = diphthine-[translation elongation factor 2] + 3 S-adenosyl-L-homocysteine + 3 H(+) [RHEA:36415]
  Evidence for the pathway: by sequence model
